MNXR169440: reaction in the MetaNetX namespace

Reaction: tetracosanoyl-CoA (MNXM1104012) + taurine (MNXM282) = N-tetracosanoyl-taurine (MNXM163516) + H(+) (MNXM1) + CoA (MNXM727276)
Mass and charge balanced.
Compounds:
- tetracosanoyl-CoA (MNXM1104012; chebi:65052), C45H78N7O17P3S, charge -4, SMILES CCCCCCCCCCCCCCCCCCCCCCCC(=O)SCCNC(=O)CCNC(=O)[C@H](O)C(C)(C)COP(=O)([O-])OP(=O)([O-])OC[C@H]1O[C@@H](N2C=NC3=C2N=CN=C3N)[C@H](O)[C@@H]1OP(=O)([O-])[O-]
- taurine (MNXM282; chebi:507393), C2H7NO3S, charge 0, SMILES [NH3+]CCS(=O)(=O)[O-]
- N-tetracosanoyl-taurine (MNXM163516; chebi:132049), C26H52NO4S, charge -1, SMILES CCCCCCCCCCCCCCCCCCCCCCCC(=O)NCCS(=O)(=O)[O-]
- H(+) (MNXM1; mnx:PROTON), H, charge 1, SMILES [H+]
- CoA (MNXM727276; chebi:57287), C21H32N7O16P3S, charge -4, SMILES CC(C)(COP(=O)([O-])OP(=O)([O-])OC[C@H]1O[C@@H](N2C=NC3=C2N=CN=C3N)[C@H](O)[C@@H]1OP(=O)([O-])[O-])[C@@H](O)C(=O)NCCC(=O)NCCS

The same reaction in each source database:
- Rhea 50120: tetracosanoyl-CoA + taurine = N-tetracosanoyl-taurine + CoA + H(+)
